Apoptosis pathways
Mitochondria in cancer: at the crossroads of life and death. Vanessa C. Fogg, et al. Chin J Cancer. 2011 Aug;30(8):526-539. PMC3336361, F4

Extrinsic apoptosis is triggered by cell-surface “death receptors” of the tumor necrosis factor family. Upon ligand-mediated activation, these receptors cluster and recruit adaptor proteins (including Fas-associated death domain or FADD proteins) and Caspase 8 into a death-inducing signaling complex (DISC) which results in activation of Caspase 8. Caspase 8 in turn activates the executioner caspases 3 and 7, resulting in cell death. The intrinsic apoptosis pathway is triggered by signals of intrinsic cell damage or stress. These stress/damage signals result in the activation of the pro-death Bcl-2 proteins, Bak and Bax, resulting in oligomerization of these proteins and formation of Bak or Bax-based pores in the outer mitochondrial membrane. Cytochrome c is released from the mitochondria into the cytosol via these pores. Once in the cytosol, cytochrome c assembles with the proteins Apaf-1 and Caspase 9 to form a complex known as the apoptosome, which induces activation of Caspase 9. The initiator Caspase 9 in turn activates the executioner caspases 3 and 7, resulting in apoptosis. Cross-talk between the extrinsic and intrinsic apoptosis pathways occurs at the level of Bak/Bax activation. Caspase 8 cleaves and activates the pro-apoptotic Bcl-2 protein Bid, which in turn activates Bak/Bax. In addition to cytochrome c, other apoptogenic proteins are released from the mitochondria during the process of intrinsic apoptosis. Shown in the figure is the activity of one such protein, SMAC (also known as Diablo). SMAC promotes apoptosis by blocking the activity of XIAP, an inhibitor of caspases 9, 3, and 7.

Possible Homo sapiens genes, matched automatically to the figure's text: BID, BAX, XIAP
